MNXR202281: reaction in the MetaNetX namespace

Reaction: AH2 + (9Z,12Z)-octadecadienoate + O2 = A + (13R)-hydroxy-(9Z,11E)-octadecadienoate + H2O
Not balanced or not checked.
Compounds:
- AH2 (MNXM1105763; chebi:17499), H4*, charge 0, SMILES [H][*]([H])([H])[H]
- (9Z,12Z)-octadecadienoate (MNXM1108069; chebi:30245), C18H31O2, charge -1, SMILES CCCCC/C=C\C/C=C\CCCCCCCC(=O)[O-]
- O2 (MNXM735438; chebi:15379), O2, charge 0, SMILES O=O
- A (MNXM35; chebi:13193), H4*, charge 0, SMILES [H][*]([H])([H])[H]
- (13R)-hydroxy-(9Z,11E)-octadecadienoate (MNXM731545; chebi:136655), C18H31O3, charge -1, SMILES CCCCC[C@@H](O)/C=C/C=C\CCCCCCCC(=O)[O-]
- H2O (WATER; mnx:WATER), H2O, charge 0, SMILES [H]O[H]

The same reaction in each source database:
- Rhea 75455: (9Z,12Z)-octadecadienoate + AH2 + O2 = (13R)-hydroxy-(9Z,11E)-octadecadienoate + A + H2O
